Organism: Homo sapiens
Source: GPCRdb, functional category of intercellular communication
Parent category: receptor

Members (1):
1. GNRHR

Category: class a rhodopsin peptide gonadotrophin releasing hormone